NAE1
Type: protein
Organism: Homo sapiens
Identifier: Q13564
Protein name: NEDD8-activating enzyme E1 regulatory subunit

Targets:
1. NAE1 up-regulates Apoptosis (phenotype) (indirect). PMID 25568892
2. NAE1 up-regulates Cell_death (phenotype) (indirect). PMID 25568892
3. NAE1 is a component of NAE (complex). PMID 25504797